# Riboflavin synthase alpha chain (RIB5, YBR256C, UniProt P38145)

Organism: Saccharomyces cerevisiae S288C
EC: 2.5.1.9
General function: Involved in riboflavin synthase activity
Specific function: 2 6,7-dimethyl-8-(1-D-ribityl)lumazine = riboflavin + 4-(1-D-ribitylamino)-5-amino-2,6-dihydroxypyrimidine

## Reactions
6,7-Dimethyl-8-(1-D-ribityl)lumazine => Riboflavin + 5-Amino-6-ribitylamino uracil

## Pathways
Riboflavin metabolism (PW002443); Riboflavin metabolism (ec00740)

## Metabolites
5-Amino-6-ribitylamino uracil; Riboflavin; 5-Amino-6-(D-ribitylamino)uracil; 6,7-Dimethyl-8-(1-D-ribityl)lumazine

## Gene Ontology
Function: transferase activity, transferring alkyl or aryl (other than methyl) groups; riboflavin synthase activity; catalytic activity; transferase activity
Process: nitrogen compound metabolic process; riboflavin metabolic process; riboflavin biosynthetic process; metabolic process

## References
PMID 7814407, PMID 8465606, PMID 7813418, PMID 14562106, PMID 18407956